Pathway figure: Schema of GALR2 pathway and function in HNSCC cells
Paper: G-Protein-Coupled Receptors: Next Generation Therapeutic Targets in Head and Neck Cancer?. Takeharu Kanazawa, et al. Toxins (Basel). 2015 Aug;7(8):2959-2984. PMC4549734, Figure 5
Text mining of the figure suggests these Homo sapiens genes: CCND1, MAPK1, BCL2L11, MAPK3, GALR2

Caption: Schema of GALR2 pathway and function in HNSCC cells. In GALR2-transduced HNSCC cells, galanin induced ERK1/2 activation and suppressed cell proliferation. Galanin stimulation reduced cyclin D1 expression and increased expression of the CKIs, p27 and p57. These signaling pathways were sensitive to PTX. Furthermore, a study using AAV vectors revealed that GALR2-mediated apoptosis may also occur in a caspase-independent manner; this involves the induction of the pro-apoptotic BCL2 family member, Bim after downregulation of ERK1/2.
